A human signalling or metabolic network element (an asterisk marks a variant)

[Definition]
(NNK,NNN) -> CHRNA7 -> Ca2+ -> PI3K -> PIP3 -> AKT -> (MTOR,NFKB,BIRC5)

[Steps]
(1) (NNK,NNN) ((4-(N-Nitrosomethylamino)-1-(3-pyridyl)-1-butanone, N'-Nitrosonornicotine)) activates CHRNA7.
(2) CHRNA7 leads to Ca2+ (Calcium cation).
(3) Ca2+ activates PI3K (PIK3CA, PIK3CB, PIK3CD).
(4) PI3K leads to PIP3 (Phosphatidylinositol-3, 4, 5-trisphosphate).
(5) PIP3 activates AKT (AKT1, AKT2, AKT3).
(6) AKT activates (MTOR,NFKB,BIRC5) (MTOR, (NFKB1+RELA), BIRC5).

[Perturbants]
* C16453 (NNK)  4-(N-Nitrosomethylamino)-1-(3-pyridyl)-1-butanone
* C16452 (NNN)  N'-Nitrosonornicotine

[Metabolites]
* Calcium cation (C00076)
* Phosphatidylinositol-3,4,5-trisphosphate (C05981)

[Genes]
* CHRNA7; cholinergic receptor nicotinic alpha 7 subunit (GeneID 1139)
* PIK3CA; phosphatidylinositol-4,5-bisphosphate 3-kinase catalytic subunit alpha (GeneID 5290)
* PIK3CB; phosphatidylinositol-4,5-bisphosphate 3-kinase catalytic subunit beta (GeneID 5291)
* PIK3CD; phosphatidylinositol-4,5-bisphosphate 3-kinase catalytic subunit delta (GeneID 5293)
* AKT1; AKT serine/threonine kinase 1 (GeneID 207)
* AKT2; AKT serine/threonine kinase 2 (GeneID 208)
* AKT3; AKT serine/threonine kinase 3 (GeneID 10000)
* MTOR; mechanistic target of rapamycin kinase (GeneID 2475)
* NFKB1; nuclear factor kappa B subunit 1 (GeneID 4790)
* RELA; RELA proto-oncogene, NF-kB subunit (GeneID 5970)
* BIRC5; baculoviral IAP repeat containing 5 (GeneID 332)

Name of this network: NNK/NNN to PI3K signaling pathway
KEGG network element N01339, Homo sapiens
Type: Env factor

[Network maps]
* PI3K signaling (cancer) (nt06214)

[Pathways]
* Chemical carcinogenesis - receptor activation (hsa05207)

[Diseases]
* Non-small cell lung cancer (H00014)

[References]
* Wen J et al. Lung carcinoma signaling pathways activated by smoking. Chin J Cancer 30:551-8 (2011) doi:10.5732/cjc.011.10059
* Improgo MR et al. Nicotinic acetylcholine receptor-mediated mechanisms in lung cancer. Biochem Pharmacol 82:1015-21 (2011) doi:10.1016/j.bcp.2011.05.020
* Wu CH et al. Nicotinic acetylcholine receptor-based blockade: applications of molecular targets for cancer therapy. Clin Cancer Res 17:3533-41 (2011) doi:10.1158/1078-0432.CCR-10-2434
